DNA2 (Homo sapiens): relations recorded in Comparative Toxicogenomics Database
This database curates links between chemicals and genes. Its gene-to-gene pairs are inferred by rule, often only because both genes are linked to the same chemical, so the cited papers may not show a direct effect.

DNA2 has its expression controlled by IFNA1 [PMID 20370541]; IFNA13 [PMID 20370541].
DNA2 has its state changed by AQP7 [PMID 11972053, 32406909]; AQP9 [PMID 11972053, 19341753, 32406909]; AS3MT [PMID 28537708, 32406909]; CTSL [PMID 23968587, 32406909]; GSTO1 [PMID 16930657, 32406909]; PNP [PMID 12928150, 19248796, 32406909]; SLCO1B1 [PMID 16479312, 32406909].
DNA2 is affected by (-)-demecolcine [PMID 23649840]; (-)-epigallocatechin 3-gallate [PMID 22079256]; 2,3,7,8-tetrachlorodibenzodioxine [PMID 22574217]; Arsenic [PMID 25304211]; Dasatinib [PMID 20579391]; N(alpha)-methyl-L-tryptophan [PMID 31054353]; Resveratrol [PMID 15767336]; Selenium [PMID 19244175]; Vincristine [PMID 23649840]; aflatoxin M1 [PMID 30928695]; all-trans-retinoic acid [PMID 33167477]; arsenite(3-) [PMID 32406909]; azathioprine [PMID 22623647]; benzo[a]pyrene [PMID 27901495, 32234424]; bisphenol A [PMID 25181051, 29275510, 31601247, 32156529]; calcitriol [PMID 21592394]; cannabidiol [PMID 27918106, 36519830]; coumestrol [PMID 19167446]; cyclosporin A [PMID 20106945, 21632981, 25562108]; dicrotophos [PMID 28302478]; dioxygen [PMID 26516004]; lucanthone [PMID 21148553]; paracetamol [PMID 25704631]; perfluorooctanoic acid [PMID 36326898]; picoxystrobin [PMID 33512557].
DNA2 is affected by potassium chromate [PMID 22079256]; sodium arsenite [PMID 34032870]; testosterone [PMID 21592394]; valproic acid [PMID 23179753, 27188386, 28001369]; zidovudine [PMID 20370541].
DNA2 is in a complex with G3BP1.